Curated chemical-gene interactions, Comparative Toxicogenomics Database
Organism: Gallus gallus

The compound results in decreased expression of mRNA:
- ALPL (PMID 19543559)

Compound: Lansoprazole (MeSH D064747)
